Curated chemical-gene interactions, Comparative Toxicogenomics Database
Organism: Electrophorus electricus

The compound results in decreased activity of protein:
- ACHE (PMID 1909249)

Compound: bendiocarb (MeSH C007725)
